Organism: Homo sapiens

Regulation collected from pathway and interaction resources:
1. MYC (Myc proto-oncogene protein) inhibits [this gene product] [BioGRID, HINT, HPRD, Lit-BM-17, MPPI, SPIKE; PMID 10597290, 11916966, 8668343, 9781816, 17093053, 17145710]
2. ETS1 (Protein C-ets-1) activates [this gene product] [SPIKE; PMID 15996661]
3. Signalling regulators without a cited paper, each activates [this gene product]: CSNK2A2 [PhosphoNetworks, Wang]; FGFR4, IL2, IL2RA, IL2RB, IL2RG, JAK1, JAK3 [Wang]
4. Signalling regulators without a cited paper, each inhibits [this gene product]: PTPN6, SOCS1, SOCS3 [Wang]
5. AR (Androgen receptor) regulates transcription of [this gene product] [HTRIdb; PMID 20610535]
6. FOXP3 (Forkhead box protein P3) regulates transcription of [this gene product] [HTRIdb; PMID 20554955]
7. STAT1 (Signal transducer and activator of transcription 1-alpha/beta) induces transcription of [this gene product] [ARACNe-GTEx, DoRothEA-A, ENCODE-proximal, ORegAnno, PAZAR, DoRothEA confidence A; PMID 22951020]
8. Binding partners, no direction known: ANKRD13C-DT [HPRD, HuRI, InnateDB, IntAct, SPIKE; PMID 16189514, 25416956]; BRCA1 [HPRD, Lit-BM-17, SPIKE; PMID 11916966, 16713569]; BRMS1 [HINT, IntAct, Lit-BM-17, SPIKE; PMID 16919237, 30217970, 25416956, 31515488, 17145710]; COPS7B [HuRI, IntAct; PMID 25416956, 32296183]; EMILIN1 [HPRD, IntAct, SPIKE; PMID 16189514, 25416956]; GCSH [HPRD, HuRI, IntAct, SPIKE; PMID 16189514, 32296183]; HDDC3 [HPRD, HuRI, IntAct, SPIKE; PMID 16189514, 25416956, 17145710]; HGS [HINT, HPRD, HuRI, IntAct, SPIKE; PMID 26871637, 16189514, 32296183, 16713569]; IFI35 [BioGRID, HINT, HPRD, HuRI, IntAct; PMID 25085622, 10950963, 33961781, 32296183]; LSM4 [HPRD, SPIKE; PMID 15231747, 16189514]; MTMR9 [HuRI, IntAct; PMID 25416956, 32296183]; MYCN [HINT, HPRD, Lit-BM-17, MPPI, SPIKE; PMID 10597290, 8668343, 9781816, 17145710]; NECAP2 [HPRD, SPIKE; PMID 16189514, 17145710]; [this gene product] [BioGRID, HINT, HPRD, HuRI, IntAct, NetPath; PMID 10574616, 11916966, 21516116, 25416956, 32296183, 9989503]; PSMA1 [HPRD, SPIKE; PMID 16189514, 16713569]; SCEL [HuRI, IntAct; PMID 21516116, 25416956]; SNAPC5 [HPRD, HuRI, IntAct, SPIKE; PMID 16189514, 21516116, 25416956]; STAT3 [HPRD, SPIKE; PMID 9989503, 16189514, 17085014]; STAT4 [HPRD, SPIKE; PMID 9989503, 16189514, 17085014]; STAT5A [HPRD, Lit-BM-17, NetPath, SPIKE, Wang; PMID 9989503, 16189514, 17085014]; STAT5B [HPRD, IntAct, Lit-BM-17, NetPath, SPIKE, Wang; PMID 9989503, 17085014, 17145710]; STAT6 [HINT, HPRD, SPIKE; PMID 9989503, 17085014, 17145710]; TRAF5 [HuRI, IntAct; PMID 21516116, 25416956, 27107012, 32296183]; TUBA3C [HPRD, InnateDB, SPIKE; PMID 16189514]; TUBA3E [HuRI, IntAct; PMID 25416956, 32296183]; TXLNA [HuRI, IntAct; PMID 25416956, 32296183]; TXLNB [HuRI, IntAct; PMID 25416956, 32296183]

Intercellular roles and location: ecm, extracellular, intracellular, secreted
NetPath pathways: Interleukin-2 (IL-2)

Target: NMI
Identifier: Q13287
Protein name: N-myc-interactor